# PGRMC2, progesterone receptor membrane component 2 (Homo sapiens)

Lipid-related gene in the LIPID MAPS Proteome Database (LMP000399). Gene ID 10424. UniProt O15173.

Synonyms: DG6; PMBP
Alternate names: membrane-associated progesterone receptor component 2; steroid receptor protein DG6; progesterone membrane binding protein
Map Location: 4q26
Function: Receptor for steroids.
Similarity: Belongs to the cytochrome b5 family. MAPR subfamily.
Similarity: Contains 1 cytochrome b5 heme-binding domain.
Subcellular Location: Membrane ; Single-pass membrane protein .
GO function: heme binding (IEA); steroid binding (TAS); steroid hormone receptor activity (TAS)
GO process: steroid hormone mediated signaling pathway (TAS)
GO component: integral component of membrane (TAS); membrane (IDA)
Domains: Cytochrome b5-like heme/steroid binding domain